NAD+ + D-Glycerate 3-phosphate = NADH + 3-Phospho-hydroxy-pyruvic acid ( Glycine and Serine metabolism )

Organism: Homo sapiens
Source: INOH (Pathway Commons 12) MI0025513

Steps:

Reaction 1: Oxidation/reduction
Equation: D-Glycerate 3-phosphate + NAD+ <=> 3-Phospho-hydroxy-pyruvic acid + NADH
Takes place in: cell
Enzyme or catalyst: PHGDH
Where:
  D-Glycerate 3-phosphate = 3-phospho-D-glyceric acid
Follows, from another pathway: 2-Oxo-glutaric acid + L-O-Phospho-serine = L-Glutamic acid + 3-Phospho-hydroxy-pyruvic acid ( Glycine and Serine metabolism )

Genes (1): PHGDH